# Complexin complex (STX3, CPLX1, CPLX3)

Organism: Homo sapiens

## Subunits
Complexin-1 (CPLX1, UniProt O14810). Positively regulates a late step in synaptic vesicle exocytosis. Organizes the SNAREs into a cross-linked zigzag topology that, when interposed between the vesicle and plasma membranes, is incompatible with fusion, thereby preventing SNAREs from releasing neurotransmitters until an action potential arrives at the synapse. Also involved in glucose-induced secretion of insulin by pancreatic beta-cells (By similarity).
Complexin-3 (CPLX3, UniProt Q8WVH0). Positively regulates a late step in synaptic vesicle exocytosis.
Syntaxin-3 (STX3, UniProt Q13277). Potentially involved in docking of synaptic vesicles at presynaptic active zones.